MNXR167903: reaction in the MetaNetX namespace

Reaction: (9Z,12Z)-octadecadienoate (MNXM1108069) + H(+) (MNXM1) + 1-octadecanoyl-sn-glycerol (MNXM730610) = 1-octadecanoyl-2-(9Z,12Z)-octadecadienoyl-sn-glycerol (MNXM49515) + H2O (WATER)
Mass and charge balanced.
Compounds:
- (9Z,12Z)-octadecadienoate (MNXM1108069; chebi:30245), C18H31O2, charge -1, SMILES CCCCC/C=C\C/C=C\CCCCCCCC(=O)[O-]
- H(+) (MNXM1; mnx:PROTON), H, charge 1, SMILES [H+]
- 1-octadecanoyl-sn-glycerol (MNXM730610; chebi:75550), C21H42O4, charge 0, SMILES CCCCCCCCCCCCCCCCCC(=O)OC[C@@H](O)CO
- 1-octadecanoyl-2-(9Z,12Z)-octadecadienoyl-sn-glycerol (MNXM49515; chebi:77097), C39H72O5, charge 0, SMILES CCCCC/C=C\C/C=C\CCCCCCCC(=O)O[C@@H](CO)COC(=O)CCCCCCCCCCCCCCCCC
- H2O (WATER; mnx:WATER), H2O, charge 0, SMILES [H]O[H]

The same reaction in each source database:
- Rhea 40927: 1-octadecanoyl-2-(9Z,12Z)-octadecadienoyl-sn-glycerol + H2O = 1-octadecanoyl-sn-glycerol + (9Z,12Z)-octadecadienoate + H(+)
